pafah1b3, platelet-activating factor acetylhydrolase, isoform Ib, gamma subunit (Danio rerio)
============================================================

Lipid-related gene in the LIPID MAPS Proteome Database (LMP011701). Gene ID 394033. UniProt Q7ZTU4.

Synonyms: zgc:56430
KEGG pathways: Ether lipid metabolism; Metabolic pathways
GO function: hydrolase activity (IEA)
Domains: SGNH_hydro-type_esterase_dom